A drug

## Properties
Formula: C34H31F3N2O3
Exact mass: 572.2287
Mol weight: 572.6168

## Efficacy
Antidiabetic, Antiobesity

The drug described above: Usistapide (USAN/INN)
KEGG drug D09986

## Comment
Treatment of obesity and type 2 diabetes

## Cross-references
CAS: 403989-79-7
PubChem: 135626707
LigandBox: D09986
